Pathway figure: Targeted therapeutic approaches for NFKB inhibition
Paper: Redox-Dependent Inflammation in Islet Transplantation Rejection. Jessie M. Barra, et al. Front Endocrinol (Lausanne). 2018;9:175. PMC5924790, F2

Caption: Targeted therapeutic approaches for NF-κB inhibition. NF-κB can induce the transcription of various inflammatory and oxidative molecules to facilitate islet graft rejection. The NF-κB pathway can be triggered by pro-inflammatory cytokine signaling, pathogen-associated molecular patterns (PAMPs)-, danger associated molecular patterns (DAMPs)-, or reactive oxygen species (ROS)-initiated toll-like receptor (TLR)-dependent signals. TLR-signaling activates the MyD88-dependent or MyD88-independent signaling pathways, which results in IKK phosphorylation, IκB-α degradation in the proteasome, and NF-κB (p50/p65) nuclear translocation. Small molecule inhibitors like TJ-M2010-6 can prevent MyD88 activation and IκB-α degradation (A). Resveratrol inhibits the phosphorylation and subsequent nuclear localization of the NF-κB p65 subunit to prevent transcription (B). Signaling from cytokines like interleukin 1 beta (IL-1β) have been targeted through the use of monoclonal antibodies including anti-IL-1 canakinumab (C), which blocks binding of IL-1β to its receptor, and the use of IL-1R antagonist anakinra to block signaling through the receptor (D). The IKK complex is a target for NF-κB inhibition. Specifically, inhibition of IKKβ and NEMO complex formation by withaferin A can prevent the phosphorylation and release of IκB-α (E).
